Smith2016-Combination therapy to prevent bacterial coinfection during influenza. (BioModels MODEL1812040005)

Secondary bacterial infections (SBIs) exacerbate influenza-associated disease and mortality. Antimicrobial agents can reduce the severity of SBIs, but many have limited efficacy or cause adverse effects. Thus, new treatment strategies are needed. Kinetic models describing the infection process can help determine optimal therapeutic targets, the time scale on which a drug will be most effective, and how infection dynamics will change under therapy. To understand how different therapies perturb the dynamics of influenza infection and bacterial coinfection and to quantify the benefit of increasing a drug’s efficacy or targeting a different infection process, I analyzed data from mice treated with an antiviral, an antibiotic, or an immune modulatory agent with kinetic models. The results suggest that antivirals targeting the viral life cycle are most efficacious in the first 2 days of infection, potentially because of an improved immune response, and that increasing the clearance of infected cells is important for treatment later in the infection. For a coinfection, immunotherapy could control low bacterial loads with as little as 20 % efficacy, but more effective drugs would be necessary for high bacterial loads. Antibiotics targeting bacterial replication and administered 10 h after infection would require 100 % efficacy, which could be reduced to 40 % with prophylaxis. Combining immunotherapy with antibiotics could substantially increase treatment success. Taken together, the results suggest when and why some therapies fail, determine the efficacy needed for successful treatment, identify potential immune effects, and show how the regulation of underlying mechanisms can be used to design new therapeutic strategies.

Model is encoded by Ruby and submitted to BioModels by Ahmad Zyoud
Publication: Quantifying the therapeutic requirements and potential for combination therapy to prevent bacterial coinfection during influenza. | Smith AM | Journal of pharmacokinetics and pharmacodynamics , 4/ 2017 , Volume 44 , Issue 2 , pages: 81-93 , PubMed ID: 27679506 | Department of Infectious Diseases, St. Jude Children's Research Hospital, Memphis, TN, 38105, USA. [e-mail removed]. | Secondary bacterial infections (SBIs) exacerbate influenza-associated disease and mortality. Antimicrobial agents can reduce the severity of SBIs, but many have limited efficacy or cause adverse effects. Thus, new treatment strategies are needed. Kinetic models describing the infection process can help determine optimal therapeutic targets, the time scale on which a drug will be most effective, and how infection dynamics will change under therapy. To understand how different therapies perturb the dynamics of influenza infection and bacterial coinfection and to quantify the benefit of increasing a drug's efficacy or targeting a different infection process, I analyzed data from mice treated with an antiviral, an antibiotic, or an immune modulatory agent with kinetic models. The results suggest that antivirals targeting the viral life cycle are most efficacious in the first 2 days of infection, potentially because of an improved immune response, and that increasing the clearance of infected cells is important for treatment later in the infection. For a coinfection, immunotherapy could control low bacterial loads with as little as 20 % efficacy, but more effective drugs would be necessary for high bacterial loads. Antibiotics targeting bacterial replication and administered 10 h after infection would require 100 % efficacy, which could be reduced to 40 % with prophylaxis. Combining immunotherapy with antibiotics could substantially increase treatment success. Taken together, the results suggest when and why some therapies fail, determine the efficacy needed for successful treatment, identify potential immune effects, and show how the regulation of underlying mechanisms can be used to design new therapeutic strategies.

Format: SBML (L2V4)

Annotations: is (1 statement); BioModels Database MODEL1812040005; isDescribedBy (1 statement); PubMed 27679506; hasTaxon (1 statement); Taxonomy Homo sapiens; hasProperty (6 statements); Mathematical Modelling Ontology Ordinary differential equation model; OMIT 0027719; NCIt Antiviral Agent; NCIt Influenza; NCIt Immunotherapy; NCIt Antibiotic; occursIn (1 statement); Brenda Tissue Ontology immune system